Biosynthesis of amicoumacins D, amicoumacins E, lipoamides D, lipoamides E and 1 more in Bacillus  subtilis  fmb60 (part 7 of 10)

Organism: Bacillus  subtilis  fmb60 (NCBI taxon 1423)
Biosynthetic class: NRPS, Type I; PKS, Type I
Locus: LYMC01000002.1. Evidence linking the locus to the compound: Heterologous expression [doi:10.3390/molecules26071892, PMID 33810551]
Annotation: completeness complete, quality high, entry pending.

The predicted BGCs had seq. similarity with the BGC of B. subtilis subsp. inaquosorum KCTC 13,429 (91%) and the biosynthetic genes of xenocoumcin (28%). GenBank = OEI73253.1 - OEI73267.1

Compounds
- amicoumacins D: C21H28N2O7, 420.1900 Da; SMILES O=C1OC(C(CC(C)C)NC(C(C(C(CC2)NC2=O)O)O)=O)CC3=C1C(O)=CC=C3; structure evidence: NMR [doi:10.3390/molecules26071892]
- amicoumacins E: C26H34N2O9, 518.2300 Da; SMILES O=C1OC(C(CC(C)C)NC(C(C(C2NC(C)C(OC(C)=O)(C)C23)OC3=O)O)=O)CC4=C1C(O)=CC=C4; structure evidence: NMR [doi:10.3390/molecules26071892]
- lipoamides D: C17H32N2O4, 328.2400 Da; SMILES OC(C(CC(N)=O)NC(CCCCCCCCC(C)CC)=O)=O; structure evidence: NMR [doi:10.3390/molecules26071892]
- lipoamides E: C16H30N2O4, 314.2200 Da; SMILES OC(C(CC(N)=O)NC(CCCCCCCC(C)CC)=O)=O; structure evidence: NMR [doi:10.3390/molecules26071892]
- lipoamides F: C18H34N2O4, 342.2500 Da; SMILES OC(C(CC(N)=O)NC(CCCCCCCCCC(C)CC)=O)=O; structure evidence: NMR [doi:10.3390/molecules26071892]

- BG616_12680 (OEI75015.1): oxidoreductase. predicted role: biosynthetic, additional; domain order PKS_KR
- BG616_12685 (OEI75016.1): transketolase. predicted role: biosynthetic, additional
- BG616_12690 (OEI75017.1): transketolase. predicted role: biosynthetic, additional; domains DXP_synthase_N, TPP_enzyme_C
- BG616_12695 (OEI75018.1): MFS transporter. predicted role: transport
- BG616_12700 (OEI75019.1): MarR family transcriptional regulator
- BG616_12705 (OEI75020.1): metal-binding protein
- BG616_12710: RNA polymerase subunit sigma-70
- BG616_12715 (OEI75021.1): chitosanase
- BG616_12720 (OEI75022.1): hypothetical protein
- BG616_12725 (OEI75023.1): hydrolase. predicted role: biosynthetic, additional; domains PF00561, Abhydrolase_6
- BG616_12730 (OEI75024.1): hypothetical protein
- BG616_12735 (OEI75025.1): hypothetical protein
- BG616_12740 (OEI75026.1): hypothetical protein
- BG616_12745 (OEI75027.1): spore gernimation protein GerQ
- BG616_12750 (OEI75028.1): spore gernimation protein GerQ
- BG616_12755 (OEI75029.1): glutathione-dependent formaldehyde dehydrogenase. predicted role: biosynthetic, additional; domains ADH_N, ADH_zinc_N
- BG616_12760 (OEI75030.1): hypothetical protein
- BG616_12765 (OEI75031.1): spore gernimation protein GerQ
- BG616_12770 (OEI75032.1): levanase
- BG616_12775 (OEI75033.1): PTS mannose transporter subunit IID
- BG616_12780 (OEI75034.1): PTS mannose/fructose/sorbose transporter subunit IIC
- BG616_12785 (OEI76651.1): PTS fructose transporter subunit IIB
- BG616_12790 (OEI75035.1): PTS fructose transporter subunit IIA
- BG616_12795 (OEI75036.1): PTS sugar transporter subunit IIA. predicted role: regulatory
- BG616_12800 (OEI75037.1): amino acid permease. predicted role: biosynthetic, additional
- BG616_12805 (OEI75038.1): hypothetical protein. predicted role: transport
- BG616_12810 (OEI75039.1): hypothetical protein
- BG616_12815 (OEI75040.1): RNA polymerase subunit sigma-70. predicted role: regulatory
- BG616_12820 (OEI75041.1): anti-sigma factor
- BG616_12825 (OEI75042.1): peptidoglycan O-acetyltransferase. predicted role: biosynthetic, additional
- BG616_12830 (OEI75043.1): hypothetical protein
- BG616_12835 (OEI75044.1): NADPH--cytochrome reductase. predicted role: biosynthetic, additional; domains p450
- BG616_12840 (OEI75045.1): TetR family transcriptional regulator. predicted role: regulatory
- BG616_12845 (OEI75046.1): methyltransferase. predicted role: biosynthetic, additional
- BG616_12850: hypothetical protein
- BG616_12855 (OEI75047.1): YrzI family small protein
- BG616_12860 (OEI75048.1): formate/nitrite transporter
- BG616_12865 (OEI75049.1): hypothetical protein
- BG616_12870 (OEI75050.1): formate dehydrogenase subunit alpha. predicted role: biosynthetic, additional; domains Fer2_4
- BG616_12875 (OEI75051.1): hypothetical protein
- BG616_12880 (OEI75052.1): hypothetical protein
- BG616_12885 (OEI75053.1): cystathionine gamma-synthase. predicted role: biosynthetic, additional; domain order Aminotran_1_2
- BG616_12890 (OEI75054.1): cysteine synthase. predicted role: biosynthetic, additional; domains PALP
- BG616_12895 (OEI75055.1): 5'-methylthioadenosine/S-adenosylhomocysteine nucleosidase
- BG616_12900 (OEI75056.1): SAM-dependent methyltransferase
- BG616_12905 (OEI75057.1): hypothetical protein
- BG616_12910 (OEI75058.1): hypothetical protein
- BG616_12915 (OEI75059.1): penicillin-binding protein
- BG616_12920 (OEI75060.1): transcription elongation factor GreA
- BG616_12925 (OEI75061.1): uridine kinase
- BG616_12930 (OEI75062.1): protease
- BG616_12935 (OEI75063.1): peptidase U32
- BG616_12940 (OEI75064.1): SAM-dependent methyltransferase. predicted role: biosynthetic, additional; domains Methyltransf_3, PCMT
- BG616_12945 (OEI75065.1): hypothetical protein
- BG616_12950 (OEI75066.1): hypothetical protein
- BG616_12955 (OEI75067.1): Holliday junction DNA helicase RuvA
- BG616_12960 (OEI75068.1): hypothetical protein
- BG616_12965 (OEI75069.1): alanine--tRNA ligase
- BG616_12970 (OEI75070.1): AI-2E family transporter
- BG616_12975 (OEI75071.1): DUF3918 domain-containing protein
- BG616_12980 (OEI75072.1): hypothetical protein
- BG616_12985 (OEI75073.1): hypothetical protein
- BG616_12990 (OEI75074.1): hypothetical protein
- BG616_12995 (OEI75075.1): hypothetical protein. predicted role: other
- BG616_13000 (OEI75076.1): tRNA 2-thiouridine(34) synthase MnmA. predicted role: biosynthetic, additional; domains Asn_synthase
- BG616_13005 (OEI75077.1): cysteine desulfurase NifS. predicted role: biosynthetic, additional; domain order Aminotran_5
- BG616_13010 (OEI76652.1): Rrf2 family transcriptional regulator
- BG616_13015 (OEI75078.1): recombinase RarA
- BG616_13020 (OEI75079.1): tRNA threonylcarbamoyladenosine dehydratase. predicted role: biosynthetic, additional; domains ThiF
- BG616_13030 (OEI75080.1): aspartate--tRNA ligase
- BG616_13035 (OEI75081.1): histidine--tRNA ligase. predicted role: other
- BG616_13040 (OEI75082.1): hypothetical protein
- BG616_13045 (OEI75083.1): N-acetylmuramoyl-L-alanine amidase
- BG616_13050 (OEI75084.1): D-tyrosyl-tRNA(Tyr) deacylase
- BG616_13055 (OEI75085.1): (p)ppGpp synthetase
- BG616_13060 (OEI75086.1): adenine phosphoribosyltransferase
- BG616_13065 (OEI75087.1): single-stranded-DNA-specific exonuclease RecJ
- BG616_13070 (OEI75088.1): hypothetical protein
- BG616_13075 (OEI75089.1): hypothetical protein
- BG616_13080 (OEI75090.1): protein translocase subunit SecDF. predicted role: biosynthetic, additional
- BG616_13085 (OEI75091.1): competence protein ComN
- BG616_13090 (OEI75092.1): stage V sporulation protein B. predicted role: transport; domains Polysacc_synt
- BG616_13095 (OEI75093.1): hypothetical protein
- BG616_13100 (OEI76653.1): hypothetical protein
- BG616_13105 (OEI75094.1): preprotein translocase subunit YajC
- BG616_13110 (OEI75095.1): tRNA guanosine(34) transglycosylase Tgt
- BG616_13115 (OEI75096.1): tRNA preQ1(34) S-adenosylmethionine ribosyltransferase-isomerase QueA
- BG616_13120 (OEI75097.1): hypothetical protein
- BG616_13125 (OEI75098.1): Holliday junction DNA helicase RuvB
- BG616_13130 (OEI75099.1): Holliday junction DNA helicase RuvA
- BG616_13135 (OEI75100.1): signaling peptide protein
- BG616_13140 (OEI75101.1): alpha-ketoglutarate permease. predicted role: transport
- BG616_13145 (OEI75102.1): inositol 2-dehydrogenase. predicted role: biosynthetic, additional
- BG616_13150 (OEI75103.1): serine/threonine protein kinase
- BG616_13155 (OEI75104.1): hypothetical protein
- BG616_13160 (OEI76654.1): hypothetical protein
- BG616_13165 (OEI75105.1): sodium:alanine symporter. predicted role: biosynthetic, additional
- BG616_13170: transcriptional regulator
- BG616_13175 (OEI75106.1): sporulation protein
- BG616_13180 (OEI75107.1): peptigoglycan-binding protein LysM
- BG616_13185 (OEI75108.1): quinolinate synthetase
- BG616_13190 (OEI75109.1): nicotinate-nucleotide diphosphorylase (carboxylating)
- BG616_13195 (OEI75110.1): L-aspartate oxidase
- BG616_13200 (OEI75111.1): cysteine desulfurase. predicted role: biosynthetic, additional; domain order Aminotran_5
- BG616_13205 (OEI75112.1): transcriptional regulator
- BG616_13210 (OEI75113.1): prephenate dehydratase
- BG616_13215 (OEI75114.1): ACT domain-containing protein
- BG616_13220 (OEI75115.1): GTPase ObgE
- BG616_13225 (OEI75116.1): sporulation protein
- BG616_13230 (OEI75117.1): 50S ribosomal protein L27
- BG616_13235 (OEI75118.1): hypothetical protein
- BG616_13240 (OEI75119.1): 50S ribosomal protein L21
- BG616_13245 (OEI75120.1): stage IV sporulation protein FB. predicted role: biosynthetic, additional; domains Peptidase_M50
- BG616_13250 (OEI75121.1): stage IV sporulation protein FA
- BG616_13255 (OEI75122.1): septum site-determining protein MinD. predicted role: other
- BG616_13260 (OEI75123.1): septum site-determining protein MinC
- BG616_13265 (OEI75124.1): rod shape-determining protein MreD
- BG616_13270 (OEI75125.1): rod shape-determining protein MreC
- BG616_13275 (OEI75126.1): rod shape-determining protein
- BG616_13280 (OEI75127.1): hypothetical protein
- BG616_13285 (OEI75128.1): septum formation inhibitor Maf
- BG616_13290 (OEI75129.1): stage II sporulation protein B
- BG616_13295 (OEI75130.1): methyltransferase
- BG616_13300 (OEI75131.1): bifunctional folylpolyglutamate synthase/dihydrofolate synthase
- BG616_13305 (OEI75132.1): valine--tRNA ligase
- BG616_13310 (OEI75133.1): hypothetical protein
- BG616_13315 (OEI75134.1): spore coat protein YsxE
- BG616_13320 (OEI75135.1): stage VI sporulation protein D
- BG616_13325 (OEI75136.1): glutamate-1-semialdehyde-2,1-aminomutase. predicted role: biosynthetic, additional; domain order Aminotran_3
- BG616_13330 (OEI75137.1): delta-aminolevulinic acid dehydratase
- BG616_13335 (OEI75138.1): uroporphyrinogen-III synthase
- BG616_13340 (OEI76655.1): hydroxymethylbilane synthase
- BG616_13345 (OEI75139.1): cytochrome C assembly protein
- BG616_13350 (OEI75140.1): glutamyl-tRNA reductase
- BG616_13355 (OEI75141.1): hypothetical protein
- engB (BG616_13360, OEI75142.1): YihA family ribosome biogenesis GTP-binding protein. predicted role: other
- BG616_13365 (OEI75143.1): endopeptidase La
- BG616_13370 (OEI75144.1): ATP-dependent protease LonB
- BG616_13375 (OEI75145.1): ATP-dependent protease ATP-binding subunit ClpX. predicted role: other
- BG616_13380 (OEI75146.1): trigger factor
- BG616_13385 (OEI75147.1): hypothetical protein
- BG616_13390 (OEI75148.1): 3-isopropylmalate dehydratase small subunit
- BG616_13395 (OEI75149.1): 3-isopropylmalate dehydratase large subunit
- BG616_13400 (OEI75150.1): 3-isopropylmalate dehydrogenase
- BG616_13405 (OEI75151.1): 2-isopropylmalate synthase. predicted role: biosynthetic, additional; domains HMGL-like
- BG616_13410 (OEI75152.1): ketol-acid reductoisomerase. predicted role: biosynthetic, additional; domains 2-Hacid_dh_C
- BG616_13415 (OEI75153.1): acetolactate synthase small subunit
- BG616_13420 (OEI75154.1): acetolactate synthase, large subunit, biosynthetic type. predicted role: biosynthetic, additional; domains TPP_enzyme_N, TPP_enzyme_C
- BG616_13425 (OEI75155.1): hypothetical protein
- BG616_13430 (OEI75156.1): GNAT family N-acetyltransferase
- BG616_13435: hypothetical protein
- BG616_13440 (OEI75157.1): stress protein
- BG616_13450 (OEI75158.1): YfcE family phosphodiesterase. predicted role: biosynthetic, additional; domains Metallophos_2
- BG616_13455 (OEI76656.1): non-canonical purine NTP pyrophosphatase
- BG616_13460 (OEI75159.1): ribonuclease PH
- BG616_13465 (OEI75160.1): sporulation protein
- BG616_13470 (OEI75161.1): glutamate racemase
- BG616_13475 (OEI76657.1): MarR family transcriptional regulator. predicted role: regulatory
- BG616_13480 (OEI75162.1): helix-turn-helix transcriptional regulator. predicted role: regulatory
- BG616_13485 (OEI75163.1): hypothetical protein
- BG616_13490 (OEI75164.1): succinate dehydrogenase iron-sulfur subunit
- BG616_13495 (OEI75165.1): succinate dehydrogenase flavoprotein subunit
- BG616_13500 (OEI75166.1): succinate dehydrogenase
- BG616_13505 (OEI75167.1): hypothetical protein
- BG616_13510 (OEI75168.1): hypothetical protein
- BG616_13515 (OEI75169.1): aspartate kinase
- BG616_13520 (OEI75170.1): excinuclease ABC subunit C
- BG616_13525 (OEI75171.1): thioredoxin. predicted role: other
- BG616_13530 (OEI76658.1): alpha-N-arabinofuranosidase
- BG616_13535 (OEI75172.1): electron transfer flavoprotein subunit alpha
- BG616_13540 (OEI75173.1): electron transfer flavoprotein subunit beta
- BG616_13545 (OEI75174.1): enoyl-CoA hydratase. predicted role: biosynthetic, additional; domain order ECH
- BG616_13550 (OEI75175.1): TetR family transcriptional regulator. predicted role: regulatory
- BG616_13555 (OEI75176.1): long-chain fatty acid--CoA ligase. predicted role: biosynthetic, additional; domain order AMP-binding
- BG616_13560 (OEI75177.1): hypothetical protein
- BG616_13565 (OEI75178.1): endonuclease MutS2
- BG616_13570 (OEI75179.1): hypothetical protein
- BG616_13575 (OEI75180.1): hypothetical protein
- BG616_13580 (OEI75181.1): cell division protein ZapA
- BG616_13585 (OEI75182.1): ribonuclease HIII
- BG616_13590 (OEI75183.1): phenylalanine--tRNA ligase subunit beta
- BG616_13595 (OEI75184.1): phenylalanine--tRNA ligase subunit alpha
- BG616_13600 (OEI75185.1): RNA methyltransferase
- BG616_13605 (OEI75186.1): small acid-soluble spore protein SspI
- BG616_13610 (OEI75187.1): hypothetical protein
- BG616_13615 (OEI75188.1): glycolate oxidase subunit GlcD. predicted role: other
- BG616_13620 (OEI75189.1): glycolate oxidase
- BG616_13625 (OEI75190.1): glyoxalase
- BG616_13630 (OEI75191.1): carbon starvation protein CstA. predicted role: other
- BG616_13635 (OEI75192.1): hypothetical protein
- BG616_13640 (OEI75193.1): hypothetical protein
- BG616_13645 (OEI75194.1): PadR family transcriptional regulator
- BG616_13650 (OEI75195.1): alpha-N-arabinofuranosidase
- BG616_13655 (OEI75196.1): arabinose transporter permease. predicted role: transport
- BG616_13660 (OEI75197.1): arabinose transporter permease. predicted role: transport
- BG616_13665 (OEI75198.1): arabinose-binding protein. predicted role: biosynthetic, additional
- BG616_13670 (OEI75199.1): glycerol-1-phosphate dehydrogenase. predicted role: biosynthetic, additional; domains Fe-ADH, DHQ_synthase
- BG616_13675 (OEI75200.1): haloacid dehalogenase
- BG616_13680 (OEI75201.1): L-ribulose-5-phosphate 4-epimerase
- BG616_13685 (OEI75202.1): ribulokinase. predicted role: biosynthetic, additional
- BG616_13690 (OEI75203.1): L-arabinose isomerase
- BG616_13695 (OEI75204.1): arabinan endo-1,5-alpha-L-arabinosidase
- BG616_13700 (OEI75205.1): peptidase M28. predicted role: biosynthetic, additional; domains Peptidase_M42
- BG616_13705 (OEI75206.1): sigma-w pathway protein ysdB
- BG616_13710 (OEI75207.1): hypothetical protein
- BG616_13715 (OEI75208.1): 50S ribosomal protein L20
- BG616_13720 (OEI75209.1): 50S ribosomal protein L35
- BG616_13725 (OEI75210.1): translation initiation factor IF-3
- BG616_13730 (OEI75211.1): antiholin LrgB
- BG616_13735 (OEI75212.1): antiholin LrgA
- BG616_13740 (OEI75213.1): DNA-binding response regulator. predicted role: regulatory
- BG616_13745 (OEI75214.1): histidine kinase
- BG616_13750 (OEI75215.1): haloacid dehalogenase. predicted role: biosynthetic, additional
- BG616_13755 (OEI75216.1): threonine--tRNA ligase. predicted role: other
- BG616_13760 (OEI75217.1): hypothetical protein
- BG616_13765 (OEI75218.1): hypothetical protein
- BG616_13770 (OEI75219.1): primosomal protein DnaI
- BG616_13775 (OEI75220.1): Replication initiation and membrane attachment protein
- BG616_13780 (OEI75221.1): transcriptional regulator NrdR
- BG616_13785 (OEI75222.1): S-adenosylmethionine decarboxylase proenzyme
- BG616_13790 (OEI75223.1): type I glyceraldehyde-3-phosphate dehydrogenase
- BG616_13795 (OEI75224.1): HxlR family transcriptional regulator. predicted role: regulatory
- BG616_13800 (OEI75225.1): MFS sugar transporter. predicted role: transport
- BG616_13805 (OEI75226.1): glyoxal reductase. predicted role: biosynthetic, additional
- BG616_13810 (OEI75227.1): dephospho-CoA kinase
- BG616_13815: hypothetical protein
- BG616_13820 (OEI75228.1): hypothetical protein
- BG616_13825 (OEI75229.1): DNA-formamidopyrimidine glycosylase
- BG616_13830 (OEI75230.1): DNA polymerase I
- BG616_13835 (OEI75231.1): PAS domain-containing sensor histidine kinase. predicted role: regulatory
- BG616_13840 (OEI75232.1): DNA-binding response regulator. predicted role: regulatory
- BG616_13845 (OEI75233.1): malate dehydrogenase
- BG616_13850 (OEI75234.1): NADP-dependent isocitrate dehydrogenase
- BG616_13855 (OEI75235.1): citrate synthase
- BG616_13860 (OEI76659.1): hypothetical protein
- BG616_13865 (OEI75236.1): sporulation integral membrane protein YtvI
- BG616_13870 (OEI75237.1): membrane protein FxsA
- BG616_13875 (OEI75238.1): pyruvate kinase
- BG616_13880 (OEI75239.1): 6-phosphofructokinase
- BG616_13885 (OEI75240.1): acetyl-CoA carboxylase carboxyltransferase subunit alpha. predicted role: biosynthetic, additional
- BG616_13890 (OEI75241.1): acetyl-CoA carboxylase subunit beta. predicted role: biosynthetic, additional
- BG616_13895 (OEI75242.1): malate dehydrogenase
- BG616_13900 (OEI75243.1): DNA polymerase III subunit alpha. predicted role: other
- BG616_13905 (OEI75244.1): sporulation protein
- BG616_13910 (OEI75245.1): sporulation protein
- BG616_13915 (OEI75246.1): hypothetical protein
- BG616_13920 (OEI75247.1): oligoribonuclease
- BG616_13925 (OEI75248.1): hypothetical protein
- BG616_13930 (OEI75249.1): hypothetical protein
- BG616_13935 (OEI75250.1): hypothetical protein
- BG616_13940 (OEI75251.1): hypothetical protein
- BG616_13945 (OEI75252.1): hydrolase. predicted role: biosynthetic, additional
- BG616_13950 (OEI75253.1): hypothetical protein
- BG616_13955 (OEI75254.1): monooxygenase. predicted role: biosynthetic, additional
- BG616_13960 (OEI75255.1): NrdH-redoxin. predicted role: biosynthetic, additional; domains GST_N_3
- BG616_13965 (OEI75256.1): hypothetical protein. predicted role: other
- BG616_13970 (OEI75257.1): amino acid ABC transporter ATP-binding protein. predicted role: transport
- BG616_13975 (OEI75258.1): cysteine ABC transporter permease. predicted role: transport
- BG616_13980 (OEI75259.1): cysteine ABC transporter permease. predicted role: transport
- BG616_13985 (OEI75260.1): L-cystine-binding protein TcyJ. predicted role: biosynthetic, additional
- BG616_13990 (OEI75261.1): L-cystine-binding protein TcyJ. predicted role: biosynthetic, additional
- BG616_13995 (OEI75262.1): GNAT family N-acetyltransferase
- BG616_14000 (OEI75263.1): LysR family transcriptional regulator. predicted role: regulatory
- BG616_14005 (OEI75264.1): metal-dependent hydrolase
- fabG (BG616_14010, OEI75265.1): 3-oxoacyl-ACP reductase. predicted role: biosynthetic, additional
- BG616_14015 (OEI75266.1): hypothetical protein
- BG616_14020 (OEI75267.1): argininosuccinate lyase. predicted role: biosynthetic, additional
- BG616_14025 (OEI75268.1): argininosuccinate synthase. predicted role: biosynthetic, additional
- BG616_14030 (OEI75269.1): molybdenum cofactor biosynthesis protein
- BG616_14035 (OEI76660.1): acetate kinase
- BG616_14040 (OEI75270.1): hypothetical protein
- BG616_14045 (OEI75271.1): lipid hydroperoxide peroxidase. predicted role: biosynthetic, additional
- BG616_14050 (OEI75272.1): sporulation protein YtfJ
- BG616_14055 (OEI75273.1): hypothetical protein
- BG616_14060 (OEI75274.1): hypothetical protein
- BG616_14065 (OEI75275.1): signal peptide peptidase SppA
- BG616_14070 (OEI75276.1): NAD kinase
- BG616_14075 (OEI75277.1): amidohydrolase
- BG616_14080 (OEI75278.1): acyl--CoA ligase. predicted role: biosynthetic, additional; domain order AMP-binding
- BG616_14085 (OEI75279.1): spore protein
- BG616_14090 (OEI75280.1): tRNA 4-thiouridine(8) synthase ThiI
- BG616_14095 (OEI75281.1): cysteine desulfurase NifS. predicted role: biosynthetic, additional; domain order Aminotran_5
- BG616_14100 (OEI75282.1): branched-chain amino acid transport system II carrier protein
- BG616_14105 (OEI75283.1): septation ring formation regulator EzrA
- BG616_14110 (OEI75284.1): histidinol phosphatase
- BG616_14115 (OEI75285.1): transcriptional regulator. predicted role: regulatory
- BG616_14120 (OEI75286.1): histidine kinase
- BG616_14125 (OEI75287.1): hypothetical protein. predicted role: biosynthetic, additional
- BG616_14130 (OEI75288.1): 30S ribosomal protein S4
- BG616_14135 (OEI75289.1): hypothetical protein
- BG616_14140 (OEI75290.1): tyrosine--tRNA ligase
- BG616_14145 (OEI75291.1): acetate--CoA ligase. predicted role: biosynthetic, additional; domain order AMP-binding
- BG616_14150 (OEI75292.1): acetoin dehydrogenase
- BG616_14155 (OEI75293.1): acetoin utilization protein AcuB
- BG616_14160 (OEI75294.1): histone deacetylase
- BG616_14165 (OEI75295.1): flagellar motor protein MotS
- BG616_14170 (OEI75296.1): flagellar motor protein MotP
- BG616_14175 (OEI75297.1): catabolite control protein A. predicted role: regulatory
- BG616_14180 (OEI75298.1): chorismate mutase
- BG616_14185 (OEI75299.1): hypothetical protein
- BG616_14190 (OEI75300.1): hypothetical protein
- BG616_14195 (OEI75301.1): hypothetical protein
- BG616_14200 (OEI75302.1): UDP-N-acetylmuramate--L-alanine ligase
- BG616_14205 (OEI75303.1): cell division protein FtsK
- BG616_14210 (OEI75304.1): tRNA-binding protein
- BG616_14215 (OEI76661.1): hypothetical protein
- BG616_14220 (OEI75305.1): thiol reductase thioredoxin
- BG616_14225 (OEI75306.1): hypothetical protein
- BG616_14230 (OEI75307.1): peptidase M28. predicted role: biosynthetic, additional; domains Peptidase_M42
- BG616_14235 (OEI75308.1): hypothetical protein
- BG616_14240: NAD-dependent malic enzyme
- BG616_14245 (OEI75309.1): hypothetical protein
- BG616_14250 (OEI75310.1): tRNA (guanosine(46)-N7)-methyltransferase TrmB
- BG616_14255 (OEI75311.1): hypothetical protein
- BG616_14260 (OEI76662.1): phosphotransferase. predicted role: biosynthetic, additional; domains APH
- BG616_14265 (OEI75312.1): type I pullulanase. predicted role: biosynthetic, additional; domains CBM_48, Alpha-amylase
- BG616_14270 (OEI75313.1): lipid kinase
- BG616_14275 (OEI75314.1): hypothetical protein
- BG616_14280 (OEI75315.1): 2'-5' RNA ligase
- BG616_14285 (OEI75316.1): cysteine synthase A. predicted role: biosynthetic, additional; domains PALP
- BG616_14290 (OEI75317.1): dipeptidase PepV. predicted role: biosynthetic, additional
- BG616_14295 (OEI75318.1): guanine permease
- BG616_14300 (OEI75319.1): transporter
- BG616_14305: ABC transporter ATP-binding protein. predicted role: transport
- BG616_14310 (OEI75320.1): alkaline phosphatase
- BG616_14315 (OEI75321.1): 16S rRNA pseudouridine(516) synthase. predicted role: biosynthetic, additional
- BG616_14320 (OEI75322.1): cell division protein. predicted role: biosynthetic, additional; domains Polysacc_synt
- BG616_14325 (OEI76663.1): hypothetical protein
- BG616_14330 (OEI75323.1): glycine/betaine ABC transporter permease
- BG616_14335 (OEI75324.1): sporulation protein cse60
- BG616_14340 (OEI75325.1): hypothetical protein
- BG616_14345 (OEI75326.1): oxidoreductase. predicted role: biosynthetic, additional
- BG616_14350 (OEI76664.1): lipoprotein YteS
- BG616_14355 (OEI75327.1): glycosyl hydrolase family 88
- BG616_14360 (OEI75328.1): protein lplB. predicted role: transport
- BG616_14365 (OEI75329.1): AraC family transcriptional regulator. predicted role: regulatory
- BG616_14370 (OEI75330.1): peptide ABC transporter substrate-binding protein. predicted role: biosynthetic, additional
- BG616_14375 (OEI75331.1): ABC transporter permease. predicted role: transport
- BG616_14380 (OEI75332.1): hypothetical protein. predicted role: biosynthetic, additional; domains RmlD_sub_bind
- BG616_14385 (OEI75333.1): cytochrome. predicted role: biosynthetic, additional; domains p450
- BG616_14390 (OEI75334.1): biotin synthase BioB. predicted role: biosynthetic, additional; domains PF04055, PF06968
- BG616_14395 (OEI75335.1): dethiobiotin synthase
- BG616_14400 (OEI75336.1): 8-amino-7-oxononanoate synthase. predicted role: biosynthetic, additional; domain order Aminotran_1_2
- BG616_14405 (OEI75337.1): L-lysine--8-amino-7-oxononanoate transaminase. predicted role: biosynthetic, additional; domain order Aminotran_3
- BG616_14410 (OEI75338.1): 6-carboxyhexanoate--CoA ligase
- BG616_14415: hypothetical protein
- BG616_14420 (OEI75339.1): hydrolase. predicted role: biosynthetic, additional; domains Peptidase_S9
- BG616_14425 (OEI75340.1): LacI family transcriptional regulator. predicted role: regulatory
- BG616_14430 (OEI75341.1): binding protein msmE. predicted role: biosynthetic, additional
- BG616_14435 (OEI75342.1): glycerol-3-phosphate ABC transporter permease. predicted role: transport
- BG616_14440 (OEI75343.1): maltose ABC transporter permease. predicted role: transport
- BG616_14445 (OEI75344.1): alpha-glucosidase/alpha-galactosidase
- BG616_14450 (OEI75345.1): rhodanese-like domain-containing protein. predicted role: biosynthetic, additional
- BG616_14455 (OEI75346.1): leucine--tRNA ligase
- BG616_14460 (OEI75347.1): hypothetical protein
- BG616_14465 (OEI75348.1): biphenyl 2,3-dioxygenase
- BG616_14470 (OEI75349.1): multidrug MFS transporter. predicted role: transport
- BG616_14475 (OEI75350.1): hypothetical protein
- BG616_14480 (OEI75351.1): bacitracin ABC transporter permease. predicted role: transport
- BG616_14485 (OEI75352.1): bacitracin ABC transporter ATP-binding protein. predicted role: transport
- BG616_14490 (OEI75353.1): histidine kinase. predicted role: regulatory
- BG616_14495 (OEI75354.1): DNA-binding response regulator. predicted role: regulatory
- BG616_14500 (OEI75355.1): macrolide ABC transporter permease
- BG616_14505 (OEI75356.1): ABC transporter ATP-binding protein. predicted role: transport
- BG616_14510 (OEI75357.1): ABC transporter permease
- BG616_14515 (OEI75358.1): ABC transporter permease
- BG616_14520 (OEI75359.1): antibiotic ABC transporter ATP-binding protein. predicted role: transport
- BG616_14525 (OEI75360.1): GntR family transcriptional regulator. predicted role: regulatory
- BG616_14530 (OEI75361.1): hypothetical protein
- BG616_14535 (OEI75362.1): hypothetical protein
- BG616_14540 (OEI75363.1): TIGR01212 family radical SAM protein. predicted role: biosynthetic, additional; domains PF04055
- BG616_14545 (OEI75364.1): 16S rRNA (cytosine(1402)-N(4))-methyltransferase
- BG616_14550 (OEI75365.1): tetraprenyl-beta-curcumene synthase
- BG616_14555 (OEI75366.1): phospholipase. predicted role: biosynthetic, additional; domains PF00561, Abhydrolase_6
- BG616_14560 (OEI75367.1): gamma carbonic anhydrase family protein
- BG616_14565 (OEI75368.1): amino acid permease. predicted role: biosynthetic, additional
- BG616_14570 (OEI75369.1): asparagine synthase (glutamine-hydrolyzing). predicted role: biosynthetic, additional; domains GATase_7, Asn_synthase
- BG616_14575 (OEI75370.1): methionine adenosyltransferase
- BG616_14580 (OEI75371.1): phosphoenolpyruvate carboxykinase (ATP)
- BG616_14585 (OEI75372.1): hypothetical protein. predicted role: other
- BG616_14590 (OEI75373.1): peptidase. predicted role: biosynthetic, additional; domains Peptidase_S9
- BG616_14595 (OEI75374.1): hypothetical protein
- BG616_14600 (OEI75375.1): spermidine/putrescine ABC transporter ATP-binding protein. predicted role: transport
- BG616_14605 (OEI75376.1): ABC transporter permease. predicted role: transport
- BG616_14610 (OEI75377.1): nucleoside triphosphatase YtkD
- BG616_14615 (OEI75378.1): hypothetical protein
- BG616_14620 (OEI75379.1): DNA starvation/stationary phase protection protein
- BG616_14625 (OEI75380.1): hypothetical protein
- BG616_14630 (OEI75381.1): hypothetical protein
- BG616_14635 (OEI75382.1): S-ribosylhomocysteine lyase
- BG616_14640 (OEI75383.1): membrane protein insertion efficiency factor YidD
- BG616_14645 (OEI75384.1): carbonic anhydrase
- BG616_14650 (OEI75385.1): 50S ribosomal protein L31
- BG616_14655 (OEI75386.1): cytochrome D ubiquinol oxidase subunit I
- BG616_14660 (OEI75387.1): hypothetical protein
- BG616_14665 (OEI75388.1): DUF1540 domain-containing protein
- BG616_14670 (OEI75389.1): iron ABC transporter. predicted role: other
- BG616_14675 (OEI75390.1): manganese ABC transporter permease. predicted role: other
- BG616_14680 (OEI75391.1): manganese ABC transporter ATP-binding protein. predicted role: transport
- BG616_14685 (OEI75392.1): manganese transporter. predicted role: transport
- BG616_14690 (OEI75393.1): o-succinylbenzoate synthase. predicted role: biosynthetic, additional
- BG616_14695 (OEI75394.1): o-succinylbenzoate--CoA ligase. predicted role: biosynthetic, additional; domain order AMP-binding
- BG616_14700 (OEI75395.1): 1,4-dihydroxy-2-naphthoyl-CoA synthase. predicted role: biosynthetic, additional; domain order ECH
- BG616_14705 (OEI75396.1): 2-succinyl-6-hydroxy-2, 4-cyclohexadiene-1-carboxylate synthase. predicted role: biosynthetic, additional; domains PF00561, Abhydrolase_6
- BG616_14710 (OEI75397.1): 2-succinyl-5-enolpyruvyl-6-hydroxy-3- cyclohexene-1-carboxylic-acid synthase. predicted role: biosynthetic, additional; domains TPP_enzyme_N, TPP_enzyme_C